Organism: Homo sapiens
Source: miRTarBase
Content: experimentally tested microRNA to target interactions; genes are those of the organism named

Weak evidence from HITS-CLIP, PMID 19536157 (2):
CAMK4, KAT7

Weak evidence from HITS-CLIP, PMID 21572407 (1):
- GPR50 (G protein-coupled receptor 50)

Weak evidence from HITS-CLIP, PMID 23824327 (5):
CAPN6, ICAM1, SLC1A1, FUS, RAPGEF1

Weak evidence from HITS-CLIP, PMID 24906430 (2):
- FAM241A (family with sequence similarity 241 member A)
- ENDOD1 (endonuclease domain containing 1)

Weak evidence from HITS-CLIP, PMID 27418678 (3):
NKAIN1 NMNAT2 ST18

Weak evidence from PAR-CLIP, PMID 20371350 (8):
- CRKL (CRK like proto-oncogene, adaptor protein)
- DNAJC24 (DnaJ heat shock protein family (Hsp40) member C24)
- HIPK1 (homeodomain interacting protein kinase 1)
- LCOR (ligand dependent nuclear receptor corepressor)
- MEIS3P1 (Meis homeobox 3 pseudogene 1)
- RLN2 (relaxin 2)
- SLC7A5 (solute carrier family 7 member 5)
- ZBTB37 (zinc finger and BTB domain containing 37)

Weak evidence from PAR-CLIP, PMID 21572407 (9):
UTP6, MDM2, ZNF766, EPHA4, BASP1, ITGA2, ZKSCAN8, SLC71A2, CCND2

Weak evidence from PAR-CLIP, PMID 22012620 (8):
- CYGB (cytoglobin)
- EPHA2 (EPH receptor A2)
- SPC25 (SPC25 component of NDC80 kinetochore complex)
- DNAJB4 (DnaJ heat shock protein family (Hsp40) member B4)
- ZNF333 (zinc finger protein 333)
- TNFSF14 (TNF superfamily member 14)
- ALG10B (ALG10 alpha-1,2-glucosyltransferase B)
- GPR137C (G protein-coupled receptor 137C)

Weak evidence from PAR-CLIP, PMID 22100165 (3):
AIRIM, GAS7, POFUT1

Weak evidence from PAR-CLIP, PMID 23446348 (4):
TMEM106B, PCBP2, CFAP418, SLC2A3

Weak evidence from PAR-CLIP, PMID 23592263 (32):
- ALDH3B1 (aldehyde dehydrogenase 3 family member B1)
- CHTF8 (chromosome transmission fidelity factor 8)
- CKS2 (CDC28 protein kinase regulatory subunit 2)
- CPS1 (carbamoyl-phosphate synthase 1)
- EIF5AL1 (eukaryotic translation initiation factor 5A like 1)
- GATAD2B (GATA zinc finger domain containing 2B)
- GPX7 (glutathione peroxidase 7)
- GRB2 (growth factor receptor bound protein 2)
- IFNLR1 (interferon lambda receptor 1)
- ILRUN (inflammation and lipid regulator with UBA-like and NBR1-like domains)
- KCTD5 (potassium channel tetramerization domain containing 5)
- KIAA1191 (KIAA1191)
- KMT5A (lysine methyltransferase 5A)
- MAPK1 (mitogen-activated protein kinase 1)
- MEF2D (myocyte enhancer factor 2D)
- MNT (MAX network transcriptional repressor)
- MPDU1 (mannose-P-dolichol utilization defect 1)
- MRPL12 (mitochondrial ribosomal protein L12)
- MRPL9 (mitochondrial ribosomal protein L9)
- NAA20 (N-alpha-acetyltransferase 20, NatB catalytic subunit)
- NCR3LG1 (natural killer cell cytotoxicity receptor 3 ligand 1)
- PDPR (pyruvate dehydrogenase phosphatase regulatory subunit)
- PIN1 (peptidylprolyl cis/trans isomerase, NIMA-interacting 1)
- PLAGL2 (PLAG1 like zinc finger 2)
- PLXND1 (plexin D1)
- RNF168 (ring finger protein 168)
- RNF185 (ring finger protein 185)
- RO60 (Ro60, Y RNA binding protein)
- SAMD4B (sterile alpha motif domain containing 4B)
- SLC38A4 (solute carrier family 38 member 4)
- TAOK1 (TAO kinase 1)
- VPS28 (VPS28 subunit of ESCRT-I)

Weak evidence from PAR-CLIP, PMID 24398324 (2):
SRRT, LITAF

Weak evidence from PAR-CLIP, PMID 26701625 (18):
ZFP91, EEIG1, PXN, FOXP4, STK10, AGO2, DCXR, YWHAZ, PISD, UBL5, HIC2, NUP62, HDGF, PTK7, SPATA2, EIF5A, TPI1, SRD5A3

Weak evidence from PAR-CLIP, PMID 27292025 (5):
HTR5A-AS1, ITGA3, SLC10A6, TERT, YWHAB

microRNA: hsa-miR-1255a
